Curated chemical-gene interactions, Comparative Toxicogenomics Database
Organism: Spodoptera exigua

The compound results in decreased activity of protein:
- TOP1 (PMID 23451051)

The compound results in increased expression of mRNA:
- TOP1 (PMID 23451051)

Interactions in context:
- the compound results in decreased expression of and affects the localization of TOP1 protein (PMID 23451051)

Effects on cell and tissue processes:
- the compound inhibits the reaction [TOP1 protein results in increased DNA topoisomerase type I (single strand cut, ATP-independent) activity], in Fat Body, Cell Line (PMID 23451051)

Compound: Camptothecin (MeSH D002166)
